ARHGAP17: pathway-derived functional interactions
Reactome functional interaction network. Organism: Homo sapiens.

ARHGAP17 acts on [activation] CDC42, RAC1.